peptidoglycan biosynthesis I (meso-diaminopimelate containing)

Organism: Escherichia coli K-12 MG1655
Source: EcoCyc 27.1

Reaction steps:
[UDP-N-acetylmuramoyl-pentapeptide biosynthesis I (meso-diaminopimelate containing)]
1. UDP-N-acetyl-α-D-glucosamine + phosphoenolpyruvate => UDP-N-acetyl-α-D-glucosamine-enolpyruvate + phosphate (EC 2.5.1.7; UDPNACETYLGLUCOSAMENOLPYRTRANS-RXN)
   enzyme: UDP-N-acetylglucosamine 1-carboxyvinyltransferase, encoded by murA (b3189); inhibited by bromoacetate (irreversible), fosfomycin (irreversible), UDP-N-acetyl-α-D-glucosamine 3'-phosphate, UDP-N-acetyl-α-D-muramate (competitive); Km phosphoenolpyruvate 4 µM, phosphoenolpyruvate 1000 µM, phosphoenolpyruvate 0.4 µM, phosphoenolpyruvate 4.1 µM, UDP-N-acetyl-α-D-glucosamine 15 µM, phosphoenolpyruvate 0.4 µM; kcat UDP-N-acetyl-α-D-glucosamine 3.8 /s, UDP-N-acetyl-α-D-glucosamine 4.75 /s; evidence: experimental, PMID 4555418, 1512209, 8075064, 8075065, 8664284, 15751977, 21445328, 6222035
2. H+ + NADPH + UDP-N-acetyl-α-D-glucosamine-enolpyruvate => NADP+ + UDP-N-acetyl-α-D-muramate (EC 1.3.1.98; UDPNACETYLMURAMATEDEHYDROG-RXN)
   enzyme: UDP-N-acetylenolpyruvoylglucosamine reductase, encoded by murB (b3972); cofactors: FAD; activated by ammonium, K+; Km UDP-N-acetyl-α-D-glucosamine-enolpyruvate 12.5 µM, UDP-N-acetyl-α-D-glucosamine-enolpyruvate 20 µM, NADPH 1.6 µM, UDP-N-acetyl-α-D-glucosamine-enolpyruvate 1 µM, NADPH 19.9 µM, NADPH 22 µM; kcat UDP-N-acetyl-α-D-glucosamine-enolpyruvate 57 /s, NADPH 36 /s, NADPH 15 /s, UDP-N-acetyl-α-D-glucosamine-enolpyruvate 18 /s; evidence: experimental, PMID 17004716, 36973, 8448160, 7727397, 6222035, 8746627, 16436710, 22068704. Note: Steady-state enzyme kinetics show weak substrate inhibition by NADPH and strong substrate inhibition by UDP-N-GlcNAc-enolpyruvate [PMID 7727397].
3. L-alanine + UDP-N-acetyl-α-D-muramate + ATP => H+ + UDP-N-acetyl-α-D-muramoyl-L-alanine + phosphate + ADP (EC 6.3.2.8; UDP-NACMUR-ALA-LIG-RXN)
   enzyme: UDP-N-acetylmuramate—L-alanine ligase, encoded by murC (b0091); cofactors: Mn2+, Mg2+; inhibited by β-fluoro-L-alanine, 3-chloro-L-alanine, β-cyano-L-alanine; Km ATP 63.8 µM, ATP 92 µM, ATP 130 µM, ATP 140 µM, L-alanine 22.9 µM, L-alanine 40 µM, UDP-N-acetyl-α-D-muramate 10 µM, UDP-N-acetyl-α-D-muramate 34.3 µM, UDP-N-acetyl-α-D-muramate 39 µM, UDP-N-acetyl-α-D-muramate 44 µM, UDP-N-acetyl-α-D-muramate 58 µM, UDP-N-acetyl-α-D-muramate 300 µM, β-alanine 46 µM, UDP-N-acetyl-α-D-glucosamine-enolpyruvate 430 µM, L-serine 850 µM, glycine 2500 µM, UDP-N-acetyl-α-D-muramate 1000 µM, beta-anomer of UDP-N-acetylmuramate 2000 µM, ATP 450 µM, UDP-N-acetyl-α-D-muramate 100 µM, L-alanine 20 µM; kcat β-alanine 2.5 /s, L-alanine 16.3333 /s; evidence: experimental, PMID 4552992, 7601127, 4633672, 6125497, 8634271, 8976565, 1855644, 9268677, 11580296, 15193726. Note: It is possible to assay the enzymatic activity in the reverse direction; however, 10-fold more enzyme is required [PMID 7601127].
4. L-glutamate <=> D-glutamate (EC 5.1.1.3; GLUTRACE-RXN)
   enzyme: glutamate racemase, encoded by murI (b3967); activated by UDP-N-acetyl-α-D-muramoyl-L-alanine; Km L-glutamate 1200 µM, D-glutamate 4200 µM, D-glutamate 2100 µM; kcat L-glutamate 12.1667 /s, D-glutamate 43.3333 /s; evidence: experimental, PMID 8098327, 7901215, 8172902, 7873525, 17568739. Note: The equilibrium constant of the reaction is 1.1 [PMID 8172902].  The kinetic constants reported below were measured in the presence of 6.5 µM [PMID 7873525] or 400 µM [PMID 17568739] UDP-N-acetylmuramyl-L-Ala.
5. D-glutamate + UDP-N-acetyl-α-D-muramoyl-L-alanine + ATP => H+ + UDP-N-acetyl-α-D-muramoyl-L-alanyl-D-glutamate + phosphate + ADP (EC 6.3.2.9; UDP-NACMURALA-GLU-LIG-RXN)
   enzyme: UDP-N-acetylmuramoyl-L-alanine—D-glutamate ligase, encoded by murD (b0088); cofactors: K+, Mg2+; inhibited by DDP-N-acetylmuramoyl-L-alanyl-D-glutamate, phosphate, UDP-N-acetyl-α-D-muramoyl-L-alanyl-D-glutamate; Km ATP 106 µM, D-glutamate 67 µM, D-glutamate 55 µM, UDP-N-acetyl-α-D-muramoyl-L-alanine 7.5 µM, ATP 138 µM; evidence: experimental, PMID 3301347, 1765076, 9631510, 10464212, 10493791, 11722566, 17507028, 19403924. Note: A range of closely related analogs of D-glutamate has been tested as substrates or inhibitors of the enzyme [PMID 7908001].
   follows step 3
6. meso-diaminopimelate + UDP-N-acetyl-α-D-muramoyl-L-alanyl-D-glutamate + ATP => H+ + UDP-N-acetyl-α-D-muramoyl-L-alanyl-γ-D-glutamyl-meso-2,6-diaminopimelate + phosphate + ADP (EC 6.3.2.13; UDP-NACMURALGLDAPLIG-RXN)
   enzyme: UDP-N-acetylmuramoyl-L-alanyl-D-glutamate—2,6-diaminopimelate ligase, encoded by murE (b0085); activated by K+, phosphate; inhibited by N-acetylmuramate(alpha-methyl)-L-alanyl-D-glutamate, UDP-N-acetyl-α-D-muramoyl-L-alanyl-γ-D-glutamyl-meso-2,6-diaminopimelate, UDP-N-acetyl-α-D-muramate, UDP-N-acetyl-α-D-glucosamine, 1-phospho-N-acetylmuramoyl-L-alanyl-D-glutamate, N-acetylmuramate(beta-methyl)-L-alanyl-D-glutamate, UDP-N-acetyl-α-D-muramoyl-L-alanine, UDP, an analog of meso-diaminopimaleate; Km meso-diaminopimelate 40 µM, L,L-diaminopimelate 36000 µM, L-allocystathionine 3900 µM, D-cystathionine 10000 µM, meso-lanthionine 1500 µM, DDP-N-acetylmuramoyl-L-alanyl-D-glutamate 97 µM, ATP 620 µM, UDP-N-acetyl-α-D-muramoyl-L-alanyl-D-glutamate 76 µM, meso-diaminopimelate 36 µM; evidence: experimental, PMID 3905407, 4552992, 6125497, 2269304, 8021219, 8706910, 11124264, 3283102. Note: The reaction can be measured in the reverse direction in vitro [PMID 2269304], but it is likely not reversible in vivo.  Several analogs of meso-diaminopimelate can serve as substrates/inhibitors of the enzyme [PMID 2269304]. The enzyme prefers the meso isomer [PMID 8706910].
7. 2 D-alanine + ATP => H+ + D-alanyl-D-alanine + phosphate + ADP (EC 6.3.2.4; DALADALALIG-RXN)
   enzyme: D-alanine—D-alanine ligase, encoded by ddlB (b0092); inhibited by D-alanyl-D-alanine (noncompetitive), D-cycloserine phosphate, D-cycloserine (competitive), an aminoalkylphosphinate, D-alanyl-D-alanine; Km D-alanine 1.2 µM, D-alanine 3 µM, ATP 49 µM, glycine 2500 µM, (R)-2-aminobutanoate 170 µM, ATP 40 µM, D-alanine 3.3 µM; kcat D-alanine 31.1667 /s, D-alanine 14.7 /s, D-alanine 17 /s; evidence: experimental, PMID 9545431, 4552992, 1993184, 1554356, 7893688, 8807826, 16233841. Note: The KMs for the two D-alanine substrate molecules have been measured and differ considerably. Recorded below is the KM for binding the first D-alanine substrate.  Inhibition of the enzyme by a variety of phosphonate and phosphinate dipeptide analogs has been studied [PMID 8807826].  DdlB appears to have relatively broad substrate specificity [PMID 16233841].
   enzyme: D-alanine—D-alanine ligase, encoded by ddlA (b0381); inhibited by D-alanyl-D-alanine (noncompetitive), D-cycloserine (competitive), an aminoalkylphosphinate, D-alanyl-D-alanine; Km glycine 2300 µM, (R)-2-aminobutanoate 120 µM, ATP 38 µM, D-alanine 5.7 µM; kcat D-alanine 7.4 /s; evidence: experimental, PMID 1993184, 8807826. Note: The KMs for the two D-alanine substrate molecules have been measured and differ considerably. Recorded below is the KM for binding the first D-alanine substrate.  Inhibition of the enzyme by a variety of phosphonate and phosphinate dipeptide analogs has been studied [PMID 8807826].
8. D-alanyl-D-alanine + UDP-N-acetyl-α-D-muramoyl-L-alanyl-γ-D-glutamyl-meso-2,6-diaminopimelate + ATP => H+ + UDP-N-acetyl-α-D-muramoyl-L-alanyl-γ-D-glutamyl-meso-2,6-diaminopimeloyl-D-alanyl-D-alanine + phosphate + ADP (EC 6.3.2.10; UDP-NACMURALGLDAPAALIG-RXN)
   enzyme: D-alanyl-D-alanine-adding enzyme, encoded by murF (b0086); inhibited by a UDP-N-acetylmuramoyl-pentapeptide, a DDP-N-acetylmuramoyl-pentapeptide; Km ATP 164 µM, DDP-N-acetylmuramoyl-L-alanyl-D-glutamyl-meso-2,6-diaminoheptanedioate 25 µM, UDP-N-acetyl-α-D-muramoyl-L-alanyl-γ-D-glutamyl-meso-2,6-diaminopimelate 11 µM, D-alanyl-D-alanine 100 µM; evidence: experimental, PMID 4552998, 3301347, 2186811, 8021219, 8973200, 16377691. Note: The enzyme was first purified from E. coli K235 [PMID 13880737].  Several potential dipeptide substrates have been tested [PMID 2186811]. In addition, the enzyme can efficiently utilize UDP-MurNAc-tripeptide substrates that contain meso-lanthionine or L-allo-cystathionine in place of meso-DAP [PMID 8021219].
   follows step 6
9. UDP-N-acetyl-α-D-muramoyl-L-alanyl-γ-D-glutamyl-meso-2,6-diaminopimeloyl-D-alanyl-D-alanine + di-trans,octa-cis-undecaprenyl phosphate => undecaprenyldiphospho-N-acetylmuramoyl-L-alanyl-γ-D-glutamyl-meso-2,6-diaminopimeloyl-D-alanyl-D-alanine + UMP (EC 2.7.8.13; PHOSNACMURPENTATRANS-RXN)
   enzyme: phospho-N-acetylmuramoyl-pentapeptide-transferase, encoded by mraY (b0087); cofactors: Mg2+; inhibited by tunicamycin; Km UDP-N-acetyl-α-D-muramoyl-L-alanyl-γ-D-glutamyl-meso-2,6-diaminopimeloyl-D-alanyl-D-alanine 5.6 µM, UMP 87 µM; evidence: experimental, PMID 1846850, 215212
10. undecaprenyldiphospho-N-acetylmuramoyl-L-alanyl-γ-D-glutamyl-meso-2,6-diaminopimeloyl-D-alanyl-D-alanine + UDP-N-acetyl-α-D-glucosamine <=> H+ + ditrans,octacis-undecaprenyldiphospho-N-acetyl-(N-acetylglucosaminyl)muramoyl-L-alanyl-γ-D-glutamyl-meso-2,6-diaminopimeloyl-D-alanyl-D-alanine + UDP (EC 2.4.1.227; NACGLCTRANS-RXN)
   enzyme: N-acetylglucosaminyl transferase, encoded by murG (b0090); evidence: experimental, PMID 1649817. Note: The murG gene codes for the N-acetylglucosaminyl transferase responsible for the final step of the peptidoglycan subunit assembly. The transferase is associated with the cytoplasmic face of the inner membrane. Therefore the entire peptidoglycan subunit is assembled before transport across the cytoplasmic membrane. [PMID 1649817, 8449890]
11. ditrans,octacis-undecaprenyldiphospho-N-acetyl-(N-acetylglucosaminyl)muramoyl-L-alanyl-γ-D-glutamyl-meso-2,6-diaminopimeloyl-D-alanyl-D-alanine [in] + H+ [out] => ditrans,octacis-undecaprenyldiphospho-N-acetyl-(N-acetylglucosaminyl)muramoyl-L-alanyl-γ-D-glutamyl-meso-2,6-diaminopimeloyl-D-alanyl-D-alanine [out] + H+ [in] (TRANS-RXN0-286; location: inner membrane (sensu Gram-negative Bacteria))
   enzyme: lipid II flippase, encoded by murJ (b1069); inhibited by carbonylcyanide m-chlorophenylhydrazone, valinomycin, tetrachlorosalicylanilide; evidence: experimental, PMID 18832143, 29558128. Note: This reaction represents (imperfectly) flipping of lipid II from the cytoplasmic face to the periplasmic face of the inner membrane.
12. a nascent peptidoglycan with (L-alanyl-γ-D-glutamyl-meso-2,6-diaminopimeloyl-D-alanyl-D-alanine) pentapeptide + ditrans,octacis-undecaprenyldiphospho-N-acetyl-(N-acetylglucosaminyl)muramoyl-L-alanyl-γ-D-glutamyl-meso-2,6-diaminopimeloyl-D-alanyl-D-alanine => a nascent peptidoglycan with (L-alanyl-γ-D-glutamyl-meso-2,6-diaminopimeloyl-D-alanyl-D-alanine) pentapeptide + di-trans,octa-cis-undecaprenyl diphosphate (EC 2.4.1.129; RXN-16650; location: periplasm, periplasmic space (sensu Gram-negative Bacteria))
   enzyme: peptidoglycan glycosyltransferase, encoded by ftsW (b0089); evidence: experimental, PMID 33495624
   enzyme: peptidoglycan glycosyltransferase, encoded by mrcB (b0149); activated by outer membrane lipoprotein - activator of MrcB activity (allosteric), cell division protein FtsN; inhibited by moenomycin, DCB-PV, macarbomycin, chlorobiphenyl vancomycin, teicoplanin, tunicamycin, vancomycin, enduracidin, ristocetin, nisin; evidence: experimental, PMID 6389538, 24821816, 16154998
   enzyme: peptidoglycan glycosyltransferase, encoded by mrdB (b0634); evidence: experimental, PMID 30335755
   enzyme: peptidoglycan glycosyltransferase, encoded by mrcA (b3396); activated by outer membrane lipoprotein - activator of MrcA activity; inhibited by moenomycin; evidence: experimental, PMID 16840781, 17704540
   enzyme: peptidoglycan glycosyltransferase, encoded by mtgA (b3208); cofactors: Ca2+, Mn2+, Co2+; inhibited by vancomycin, EDTA; evidence: experimental, PMID 6368264, 8772200, 18165305
   enzyme: peptidoglycan glycosyltransferase, encoded by pbpC (b2519); inhibited by moenomycin; evidence: experimental, PMID 10542235

Genes (18): murA, murB, murC, murI, murD, murE, ddlB, ddlA, murF, mraY, murG, murJ, ftsW, mrcB, mrdB, mrcA, mtgA, pbpC

Identifier: PEPTIDOGLYCANSYN-PWY
Pathway class: Peptidoglycan Biosynthesis
Sub-pathways: UDP-N-acetylmuramoyl-pentapeptide biosynthesis I (meso-diaminopimelate containing)
Linked pathways: a nascent peptidoglycan with (L-alanyl-γ-D-glutamyl-meso-2,6-diaminopimeloyl-D-alanyl-D-alanine) pentapeptide -> peptidoglycan maturation (meso-diaminopimelate containing); L-glutamate -> transport of L-glutamate -> transport of glutamate -> L-glutamate:H+ symporter; D-alanine -> D-alanine:proton symporter; L-alanine -> L-alanine:proton symporter; UDP-N-acetyl-α-D-glucosamine -> UDP-N-acetyl-D-glucosamine biosynthesis I
Evidence: experimental
References: PMID 24389752, 18081839

Summary:
Peptidoglycan is a net-like polymer which surrounds the cytoplasmic membrane of most bacteria and functions to maintain cell shape and prevent rupture due to the internal turgor. The peptidoglycan of E. coli K-12 consists of glycan strands of alternating subunits of N-acetylglucosamine (GlcNAc) and N-acetylmuramic acid (MurNAc) which are cross-linked by short peptides ([PMID 14150645, 4975910] and see review by [PMID 4568761]. Synthesis of peptidoglycan is a complex two-part process which occurs across two cell compartments. The first part, assembly of a disaccharide-peptide monomer takes place in the cytoplasm and at the inner face of the inner membrane and is described in this pathway. The monomer unit is then flipped to the outer face of the inner membrane where the polymerisation and binding reactions take place (see peptidoglycan maturation (meso-diaminopimelate containing)).

The first 6 steps of the pathway describe the synthesis of UDP-N-acetylmuramoyl-pentapeptide (a nucleotide activated monosaccharide-peptide) from the essential peptidoglycan precursor UDP-N-acetyl-α-D-glucosamine. The pentapeptide stem is attached to the lactyl group of MurNAc and contains rare D-amino acids. In E. coli K-12 the newly synthesized pentapeptide is formed by successive addition of L-alanine, D-glutamate, meso-diaminopimelic acid (m-A2pm) and a D-alanyl-alanine dipeptide catalysed by the MurC, MurD, MurE and MurF ligases respectively (see UDP-N-acetylmuramoyl-pentapeptide biosynthesis I (meso-diaminopimelate containing) for more detail).

To facilitate translocation across the inner membrane the peptidoglycan precursor molecules are attached to the lipid carrier undecaprenyl phosphate which is synthesized de novo in the cytoplasm and partitioned into the inner face of the inner membrane (see di-trans,poly-cis-undecaprenyl phosphate biosynthesis); it is also recycled as peptidoglycan is assembled in the periplasm. The enzyme MraY catalyses the reversible transfer of a phosphoMurNAc-pentapeptide from UDP-N-acetylmuramoyl-pentapeptide to undecaprenyl phosphate in the membrane to form undecaprenyldiphospho-N-acetylmuramoyl-L-alanyl-γ-D-glutamyl-meso-2,6-diaminopimeloyl-D-alanyl-D-alanine (also known as Lipid I) plus UMP [PMID 1846850]. This is followed by the addition of N-acetylglucosamine to form the disaccharide-pentapeptide monomer (ditrans,octacis-undecaprenyldiphospho-N-acetyl-(N-acetylglucosaminyl)muramoyl-L-alanyl-γ-D-glutamyl-meso-2,6-diaminopimeloyl-D-alanyl-D-alanine or Lipid II) - a reaction catalysed by the MurG enzyme [PMID 1649817, 8449890]. Lipid II, which is the building block for mature peptidoglycan is then flipped across the inner membrane by an inner membrane flippase - two independent proteins, FtsW [PMID 21386816, 24711460] and MurJ [PMID 25013077, 18832143, 18708495] have been implicated in this process.

Reviews: [PMID 1779930, 11320055, 18081839]
